MNXR148537: Dolichyl-phosphate-D-mannose:protein O-D-mannosyltransferase

Reaction: dolichyl phosphate + 3-O-(alpha-D-Mannosyl)-L-serinyl-[protein] = Protein serine + dolichyl beta-D-mannosyl phosphate
Mass and charge balanced.
Compounds:
- dolichyl phosphate (MNXM1107957; chebi:16214), C25H45O4P, charge 0, SMILES CC(C)=CCC/C(C)=C/CC/C(C)=C/CC/C(C)=C\CCC(C)CCOP(=O)(O)O
- 3-O-(alpha-D-Mannosyl)-L-serinyl-[protein] (MNXM7606; keggC:C02863), C10H16N2O8*2, charge 0, SMILES [*]NC(=O)[C@H](CO[C@H]1O[C@H](CO)[C@@H](O)[C@H](O)[C@@H]1O)NC([*])=O
- Protein serine (MNXM728743; seedM:cpd12044), C4H6N2O3*2, charge 0, SMILES [*]NC(=O)[C@H](CO)NC([*])=O
- dolichyl beta-D-mannosyl phosphate (MNXM733595; chebi:17624), C31H55O9P, charge 0, SMILES CC(C)=CCC/C(C)=C/CC/C(C)=C/CC/C(C)=C\CCC(C)CCOP(=O)(O)O[C@@H]1O[C@H](CO)[C@@H](O)[C@H](O)[C@@H]1O
EC numbers: 2.4.1.109 (dolichyl-phosphate-mannose--protein mannosyltransferase)

The same reaction in each source database:
- ModelSEED rxn11590 (Dolichyl-phosphate-D-mannose:protein O-D-mannosyltransferase; R04072): Protein serine + Dolichyl phosphate D-mannose = H+ + Dolichyl phosphate + O-D-Mannosylprotein
